# Gout
Organism: Homo sapiens
Source: DisGeNet, disease

Members (8):
ABCG2, ALDH16A1, ALPK1, CARD8, CD14, IL1B, IL1RN, SLC2A9